Saccharomyces cerevisiae S288C: enzymatic reactions outside pathways, EC 3.4

Source: YeastPathways

Reactions:
- glutathione + H2O => L-cysteinylglycine + L-glutamate (EC 3.4.19.13; RXN-12618)
   enzyme: glutathione γ-glutamate hydrolase, encoded by ECM38 (YLR299W); evidence: experimental, PMID 6102906, 6143552
   enzyme: glutathione hydrolase, gene not recorded (protein CPX-325); Km glutathione 1200 µM; evidence: experimental, PMID 17179087, 22277648
- a glutathione-S-conjugate + H2O => a [γ-glutamyl-L-cysteine]-S-conjugate + glycine (EC 3.4.17.25; RXN-12532)
   enzyme: glutathione S-conjugate carboxypeptidase, encoded by CPC (YBR139W), PRC1 (YMR297W); evidence: experimental, PMID 19897216
- an MPP-processed mitochondrial protein + H2O => a processed mitochondrial protein + a peptide (EC 3.4.11.26; RXN-12488)
   enzyme: intermediate cleaving peptidase 55, encoded by ICP55 (YER078C); evidence: experimental, PMID 19720832
- a small peptide + n H2O => n+1 dipeptide (EC 3.4.11; RXN-11200)
   enzyme: dipeptidyl aminopeptidase, encoded by DAP2 (YHR028C), STE13 (YOR219C)
- a farnesylated protein that ends with a CaaX sequence + H2O => a [protein] C-terminal S-farnesyl-L-cysteine + a tripeptide (EC 3.4.24.84; RXN-11698)
   enzyme: prenyl protein-specific endoprotease, encoded by STE24 (YJR117W); cofactors: Zn2+; evidence: experimental, PMID 11581258
- a peptide with a penultimate glycine + H2O => a peptide with a C-terminal glycine + an amino acid (EC 3.4.17.4; GLY-X-CARBOXYPEPTIDASE-RXN)
   enzyme: carboxypeptidase, encoded by CPS1 (YJL172W)
- H2O + a protein => 2 peptide + 2 H+ (EC 3.4.25.1; 3.4.25.1-RXN)
   enzyme: proteasome endopeptidase complex, gene not recorded
- a peptide with an N-terminal Xaa-L-proline + H2O => a proteinogenic amino acid + a peptide with an N-terminal L-proline + H+ (EC 3.4.11.9, 3.4.11.1; 3.4.11.1-RXN)
   enzyme: aminopeptidase yscII, encoded by APE2 (YKL157W)
- an aminopeptidase substrate + H2O => a peptide + a proteinogenic amino acid + 2 H+ (EC 3.4.11; RXN0-5052)
   enzyme: putative aminopeptidase, encoded by YDR415C
   enzyme: bifunctional aminopeptidase/epoxide hydrolase, encoded by LAP2 (YNL045W)
- an exoaminopeptidase substrate + H2O => a peptide + a proteinogenic amino acid + 2 H+ (EC 3.4.11; RXN0-5051)
   enzyme: metallo-aminopeptidase, encoded by APE2 (YKL157W)
- a protein + H2O => 2 peptide + 2 H+ (EC 3.4.24; RXN0-3221)
   enzyme: putative metalloprotease, encoded by ATP23 (YNR020C)
- a glutathione-S-conjugate + H2O => an (L-cysteinylglycine)-S-conjugate + L-glutamate (EC 3.4.19.13; RXN-6641)
   enzyme: glutathione S-conjugate γ-glutamate hydrolase, encoded by ECM38 (YLR299W); evidence: experimental, PMID 16857395, 19897216
- H2O + a mitochondrial preprotein including a mitochondrial targeting sequence => an MPP-processed mitochondrial protein + a peptide (EC 3.4.24.64; 3.4.24.64-RXN)
   enzyme: mitochondrial-processing peptidase, encoded by MAS2 (YHR024C) + MAS1 (YLR163C); cofactors: Zn2+; evidence: experimental, PMID 3061808, 6235522, 2007593
- an MPP-processed mitochondrial protein + H2O => an octapeptide + a processed mitochondrial protein (EC 3.4.24.59; 3.4.24.59-RXN)
   enzyme: octapeptidyl amino-peptidase, encoded by OCT1 (YKL134C)
- H2O + a protein => 2 peptide + 2 H+ (EC 3.4.24.37; 3.4.24.37-RXN)
   enzyme: saaccharolysin, encoded by PRD1 (YCL057W)
- H2O + a protein => 2 peptide + 2 H+ (EC 3.4.24.11; 3.4.24.11-RXN)
   enzyme: endopeptidase catalytic subunit, encoded by IMP2 (YMR035W)
- H2O + a protein => 2 peptide + 2 H+ (EC 3.4.23.41; 3.4.23.41-RXN)
   enzyme: Multicopy suppressor of Kex2 Cold sensitivity, encoded by MKC7 (YDR144C)
- an α factor + H2O => 2 peptide (EC 3.4.23.35; 3.4.23.35-RXN)
   enzyme: BARrier to the alpha factor response, encoded by BAR1 (YIL015W)
- H2O + a protein => 2 peptide + 2 H+ (EC 3.4.23.25; 3.4.23.25-RXN)
   enzyme: vacuolar proteinase A, encoded by PEP4 (YPL154C)
- a bleomycin + H2O => a deamido-bleomycin + ammonium (EC 3.4.22.40; 3.4.22.40-RXN)
   enzyme: Leucine AminoPeptidases, encoded by LAP3 (YNL239W)
- a peptide with a leader sequence + H2O => a peptide + a leader sequence (EC 3.4.21.89; 3.4.21.89-RXN)
   enzyme: signal peptidase complex subunit, gene not recorded (protein CPX-1835)
- H2O + a protein => 2 peptide + 2 H+ (EC 3.4.21.61; 3.4.21.61-RXN)
   enzyme: Ca2+-dependent serine protease, encoded by KEX2 (YNL238W)
- H2O + a protein => 2 peptide + 2 H+ (EC 3.4.21.48; 3.4.21.48-RXN)
   enzyme: vacuolar protease B, encoded by PRB1 (YEL060C)
- a [protein]-N6-monoubiquitinyl-L-lysine + H2O => a [protein]-L-lysine + a [ubiquitin] C-terminal glycine (EC 3.4.19.12; 3.4.19.12-RXN)
   enzyme: UBiquitin-specific Protease, encoded by UBP16 (YPL072W), UBP2 (YOR124C), UBP10 (YNL186W), UBP11 (YKR098C), UBP12 (YJL197W), UBP7 (YIL156W), UBP6 (YFR010W), UBP1 (YDL122W)
   enzyme: Yeast Ubiquitin Hydrolase, encoded by YUH1 (YJR099W)
   enzyme: ubiquitinyl hydrolase 1, encoded by UBP9 (YER098W), UBP5 (YER144C)
   enzyme: Degradation Of Alpha, encoded by DOA4 (YDR069C)
   enzyme: ubiquitin-specific protease, encoded by UBP13 (YBL067C), UBP14 (YBR058C)
- a [peptide]-with a C-terminal L-arginine + H2O => a peptide + L-arginine (EC 3.4.17.10, 3.4.17.20, 3.4.16.6, 3.4.17.12, 3.4.17.2, 3.4.17.22; 3.4.17.12-RXN)
   enzyme: carboxypeptidase D, encoded by KEX1 (YGL203C); evidence: experimental, PMID 3301004, 2668738, 8745419
- a carboxypeptidase C substrate + H2O => a peptide + a proteinogenic amino acid (EC 3.4.16.5; 3.4.16.5-RXN)
   enzyme: carboxypeptidase Y (proteinase C), encoded by PRC1 (YMR297W)
   enzyme: carboxypeptidase C, encoded by CPC (YBR139W)
- a dipeptidyl-peptidase III substrate + H2O => a peptide + a dipeptide + 2 H+ (EC 3.4.14.4; 3.4.14.4-RXN)
   enzyme: YOL057W, encoded by YOL057W
- a dipeptide with a C-terminal L-proline + H2O => a proteinogenic amino acid + L-proline (EC 3.4.13.9; 3.4.13.9-RXN)
   enzyme: putative Xaa-Pro dipeptidase, encoded by YFR006W
- a peptide with an N-terminal L-arginine + H2O => L-arginine + a peptide (EC 3.4.11.6; 3.4.11.6-RXN)
   enzyme: arginine/alanine aminopeptidase, encoded by AAP1 (YHR047C)
- a peptide with an N-terminal L-aspartate + H2O => L-aspartate + a peptide (EC 3.4.11.21; 3.4.11.21-RXN)
   enzyme: aspartyl aminopeptidase, gene not recorded
- a peptide with an N-terminal L-alanine + H2O => L-alanine + a peptide (EC 3.4.11.14, 3.4.11.2; 3.4.11.2-RXN)
   enzyme: arginine/alanine aminopeptidase, encoded by AAP1 (YHR047C)
- a peptide with an N-terminal L-methionine + H2O => L-methionine + a peptide (EC 3.4.11.18; 3.4.11.18-RXN)
   enzyme: methionine aminopeptidase, encoded by MAP2 (YBL091C), MAP1 (YLR244C)
- a peptide with an N-terminal L-amino acid + H2O => a proteinogenic amino acid + a peptide (EC 3.4.11.22, 3.4.11.13; 3.4.11.13-RXN)
   enzyme: vacuolar aminopeptidase ysc1, encoded by APE1 (YKL103C)
- a [peptide] with a C-terminal L-lysine + H2O => a peptide + L-lysine (EC 3.4.17.10, 3.4.17.20, 3.4.16.6, 3.4.17.12, 3.4.17.2, 3.4.17.22; RXN-19940)
   enzyme: carboxypeptidase D, encoded by KEX1 (YGL203C); evidence: experimental, PMID 3301004, 2668738, 8745419
- (glutathion-S-yl)-bimane + H2O => (γ-glutamylcysteine-S-yl)-bimane + glycine (EC 3.4.17.25; RXN-19570)
   enzyme: (glutathion-S-yl)-bimane carboxypeptidase, encoded by CPC (YBR139W), PRC1 (YMR297W); evidence: experimental, PMID 19897216
- a peptide with an N-terminal L-lysine + H2O => L-lysine + a peptide (EC 3.4.11.15, 3.4.11.6; RXN-18719)
   enzyme: arginine/alanine aminopeptidase, encoded by AAP1 (YHR047C)
- H2O + a RAD21 cohesin subunit => 2 peptide (EC 3.4.22.49; RXN-11693)
   enzyme: separase, encoded by ESP1 (YGR098C)
- H2O + TYPE-1-TRANSMEMBRANE-DOMAINS => cleaved type-1 transmembrane proteins (EC 3.4.21.105; 3.4.21.105-RXN)
   enzyme: putative rhomboid protease, encoded by RBD2 (YPL246C)
   enzyme: Processing of Cytochrome c Peroxidase, encoded by PCP1 (YGR101W)
- an N-terminal-L-methionyl-L-valyl-[protein] + H2O => an N-terminal L-valyl-[protein] + L-methionine (EC 3.4.11.18; RXN-17878)
   enzyme: methionine aminopeptidase, encoded by MAP2 (YBL091C), MAP1 (YLR244C)
- an N-terminal-L-methionyl-L-threonyl-[protein] + H2O => an N-terminal L-threonyl-[protein] + L-methionine (EC 3.4.11.18; RXN-17877)
   enzyme: methionine aminopeptidase, encoded by MAP2 (YBL091C), MAP1 (YLR244C)
- an N-terminal-L-methionyl-L-seryl-[protein] + H2O => an N-terminal L-seryl-[protein] + L-methionine (EC 3.4.11.18; RXN-17876)
   enzyme: methionine aminopeptidase, encoded by MAP2 (YBL091C), MAP1 (YLR244C)
- an N-terminal-L-methionyl-glycyl-[protein] + H2O => an N-terminal glycyl-[protein] + L-methionine (EC 3.4.11.18; RXN-17875)
   enzyme: methionine aminopeptidase, encoded by MAP2 (YBL091C), MAP1 (YLR244C)
- an N-terminal-L-methionyl-L-cysteinyl-[protein] + H2O => an N-terminal L-cysteinyl-[protein] + L-methionine (EC 3.4.11.18; RXN-17874)
   enzyme: methionine aminopeptidase, encoded by MAP2 (YBL091C), MAP1 (YLR244C)
- an N-terminal-L-methionyl-L-alanyl-[protein] + H2O => an N-terminal L-alanyl-[protein] + L-methionine (EC 3.4.11.18; RXN-17873)
   enzyme: methionine aminopeptidase, encoded by MAP2 (YBL091C), MAP1 (YLR244C)
